Pathway figure: Deregulation of KSHV latency conformation by ER-stress and caspase-dependent RAD21-cleavage
Paper: Deregulation of KSHV latency conformation by ER-stress and caspase-dependent RAD21-cleavage. Alessandra De Leo, et al. PLoS Pathog. 2017 Aug;13(8):e1006596. PMC5595345, F8
Automatic matches of the figure's words to Homo sapiens gene names (unchecked): RAD21, SMC3, CTCF
Automatic matches of the figure's words to Mus musculus gene names (unchecked): Rad21, Smc3, Ctcf

Caption: ER stress leads to activation of the UPR pathway and apoptotic caspase cascade. Apoptosis triggers the degradation of cellular RAD21, one of the main proteins responsible for the maintenance of KSHV episome conformation during latency. The cleavage of RAD21 promotes the disruption of the KSHV DNA loop between the latency and lytic regulatory control regions and consequently the switch to KSHV lytic phase.
